STRIP2 (Homo sapiens): relations recorded in Comparative Toxicogenomics Database
Gene-to-gene relations here were derived automatically, often by joining two papers through a shared chemical. They need not mean that one gene acts on the other.

STRIP2 has its expression controlled by NOG [PMID 27188386].
STRIP2 is affected by (-)-demecolcine [PMID 23649840]; 17beta-estradiol [PMID 22574217]; 2,3,7,8-tetrachlorodibenzodioxine [PMID 20106945]; Arsenic [PMID 25304211]; CGP 52608 [PMID 28238834]; FR900359 [PMID 37730182]; Lactic Acid [PMID 30851411]; Vincristine [PMID 23649840]; aflatoxin B1 [PMID 22100608]; all-trans-retinoic acid [PMID 21934132, 33167477]; benzo[a]pyrene [PMID 20106945, 27195522, 32234424]; bis(2-ethylhexyl) phthalate [PMID 31163220]; bisphenol A [PMID 31601247, 33670352]; crocidolite asbestos [PMID 29523930]; cyclosporin A [PMID 20106945]; dioxygen [PMID 26516004]; dorsomorphin [PMID 27188386]; doxorubicin [PMID 29803840]; hydrogen peroxide [PMID 21179406]; methyl methanesulfonate [PMID 23649840, 26011545]; paracetamol [PMID 22230336]; silicon dioxide [PMID 25895662]; sunitinib [PMID 31533062]; trichostatin A [PMID 24935251, 26272509, 27188386]; triclosan [PMID 30510588].
STRIP2 is affected by urethane [PMID 28818685]; valproic acid [PMID 23179753, 26272509, 27188386].
STRIP2 is in a complex with RORA.